A drug

## Properties
  Formula: C9H19NO4
  Exact mass: 205.1314
  Mol weight: 205.2515

## Efficacy
  Supplement (pantothenic acid), Muscarinic acetylcholine receptor agonist

## Targets
  CHRM3

## Pathways of the targets
  Calcium signaling pathway (hsa04020)
  Neuroactive ligand-receptor interaction (hsa04080)
  Cholinergic synapse (hsa04725)

Name of this drug: Dexpanthenol (USP/INN)
KEGG drug D00193
Also called: Panthenol (JAN); Ilopan (TN)

## Classification
  Anatomical Therapeutic Chemical (ATC) classification > A ALIMENTARY TRACT AND METABOLISM > A11 VITAMINS > A11H OTHER PLAIN VITAMIN PREPARATIONS > A11HA Other plain vitamin preparations > A11HA30 Dexpanthenol
  Anatomical Therapeutic Chemical (ATC) classification > D DERMATOLOGICALS > D03 PREPARATIONS FOR TREATMENT OF WOUNDS AND ULCERS > D03A CICATRIZANTS > D03AX Other cicatrizants > D03AX03 Dexpanthenol
  Anatomical Therapeutic Chemical (ATC) classification > S SENSORY ORGANS > S01 OPHTHALMOLOGICALS > S01X OTHER OPHTHALMOLOGICALS > S01XA Other ophthalmologicals > S01XA12 Dexpanthenol
  Therapeutic category of drugs in Japan > 3  Agents affecting metabolism > 31  Vitamins > 313  Vitamin B preparations > 3133  Pantothenic acids
  Classification of Japanese OTC drugs > Agents for ophthalmologic use > 62 General eye drops
  Classification of Japanese OTC drugs > Agents for dental and stomatological use > 74 Stomatitis remedies
  Risk category of Japanese OTC drugs > Third-class OTC drugs > Inorganic and organic chemicals > Panthenol
  Target-based classification of drugs > G Protein-coupled receptors > Rhodopsin family > Acetylcholine (muscarinic) > CHRM3

## Comment
  Same as: C05944
  Therapeutic category: 3133
  ATC code: A11HA30 D03AX03 S01XA12
  Product: D00193<JP>
  Product (mixture): D07851<JP>

## Cross-references
  CAS: 81-13-0
  PubChem: 7847261
  ChEBI: 27373
  LigandBox: D00193
  NIKKAJI: J4.605A
